Stimulator of interferon genes protein (gene STING1, UniProt Q86WV6, HMDBP12695); also called hSTING, Endoplasmic reticulum interferon stimulator, Mediator of IRF3 activation, Transmembrane protein 173, ERIS, hMITA

Organism: Homo sapiens
Specific function: Facilitator of innate immune signaling that acts as a sensor of cytosolic DNA from bacteria and viruses and promotes the production of type I interferon (IFN-alpha and IFN-beta) (PubMed:18724357, PubMed:18818105, PubMed:19433799, PubMed:19776740, PubMed:23027953, PubMed:23910378, PubMed:23747010, PubMed:30842659). Innate immune response is triggered in response to non-CpG double-stranded DNA from viruses and bacteria delivered to the cytoplasm (PubMed:26300263). Acts by binding cyclic dinucleotides: recognizes and binds cyclic di-GMP (c-di-GMP), a second messenger produced by bacteria, and cyclic GMP-AMP (cGAMP), a messenger produced by CGAS in response to DNA virus in the cytosol (PubMed:21947006, PubMed:23258412, PubMed:23707065, PubMed:23722158, PubMed:26229117, PubMed:23910378, PubMed:23747010, PubMed:30842659). Upon binding of c-di-GMP or cGAMP, STING1 oligomerizes, translocates from the endoplasmic reticulum and is phosphorylated by TBK1 on the pLxIS motif, leading to recruitment and subsequent activation of the transcription factor IRF3 to induce expression of type I interferon and exert a potent anti-viral state (PubMed:22394562, PubMed:25636800, PubMed:30842653). In addition to promote the production of type I interferons, plays a direct role in autophagy (PubMed:30568238, PubMed:30842662). Following cGAMP-binding, STING1 buds from the endoplasmic reticulum into COPII vesicles, which then form the endoplasmic reticulum-Golgi intermediate compartment (ERGIC) (PubMed:30842662). The ERGIC serves as the membrane source for WIPI2 recruitment and LC3 lipidation, leading to formation of autophagosomes that target cytosolic DNA or DNA viruses for degradation by the lysosome (PubMed:30842662). The autophagy- and interferon-inducing activities can be uncoupled and autophagy induction is independent of TBK1 phosphorylation (PubMed:30568238, PubMed:30842662). Autophagy is also triggered upon infection by bacteria: following c-di-GMP-binding, which is produced by live Gram-positive bacteria, promotes reticulophagy (By similarity). Exhibits 2',3' phosphodiester linkage-specific ligand recognition: can bind both 2'-3' linked cGAMP (2'-3'-cGAMP) and 3'-3' linked cGAMP but is preferentially activated by 2'-3' linked cGAMP (PubMed:26300263, PubMed:23910378, PubMed:23747010). The preference for 2'-3'-cGAMP, compared to other linkage isomers is probably due to the ligand itself, whichs adopts an organized free-ligand conformation that resembles the STING1-bound conformation and pays low energy costs in changing into the active conformation (PubMed:26150511). May be involved in translocon function, the translocon possibly being able to influence the induction of type I interferons (PubMed:18724357). May be involved in transduction of apoptotic signals via its association with the major histocompatibility complex class II (MHC-II) (By similarity).(Microbial infection) Antiviral activity is antagonized by oncoproteins, such as papillomavirus (HPV) protein E7 and adenovirus early E1A protein (PubMed:26405230). Such oncoproteins prevent the ability to sense cytosolic DNA (PubMed:26405230).
Domains: TMEM173 (PF15009)

Pathways:
Coronavirus disease - COVID-19 (map05171); Cytosolic DNA-sensing pathway (map04623); Herpes simplex virus 1 infection (map05168); Human cytomegalovirus infection (map05163); Human immunodeficiency virus 1 infection (map05170); NOD-like receptor signaling pathway (map04621); RIG-I-like receptor signaling pathway (map04622); Shigellosis (map05131)

Gene Ontology:
Biological process: cellular response to organic cyclic compound; protein oligomerization; positive regulation of transcription from RNA polymerase II promoter; positive regulation of interferon-beta production; cellular response to interferon-beta; positive regulation of sequence-specific DNA binding transcription factor activity; positive regulation of type I interferon production; positive regulation of protein binding; positive regulation of macroautophagy; neutrophil degranulation; activation of innate immune response; autophagosome assembly; cellular response to exogenous dsRNA; reticulophagy; regulation of type I interferon production; defense response to virus; innate immune response; positive regulation of defense response to virus by host; viral reproduction; regulation of inflammatory response
Cellular component: endoplasmic reticulum membrane; nucleoplasm; cytosol; plasma membrane; integral component of endoplasmic reticulum-Golgi intermediate compartment (ERGIC) membrane; autophagosome; peroxisome; autophagic vacuole membrane; integral to endoplasmic reticulum membrane; endosome; secretory granule membrane; Golgi apparatus; cytoplasmic vesicle membrane; perinuclear region of cytoplasm; mitochondrial outer membrane
Molecular function: protein kinase binding; identical protein binding; transcription factor binding; cyclic-GMP-AMP binding; cyclic-di-GMP binding; ubiquitin protein ligase binding; protein homodimerization activity

References:
PMID 14702039, PMID 15489334, PMID 15372022, PMID 18724357, PMID 19285439, PMID 24275569, PMID 25944712, PMID 18818105, PMID 19776740, PMID 19433799, PMID 21947006, PMID 23722158, PMID 26300263, PMID 26669264, PMID 25636800, PMID 26229117, PMID 30568238, PMID 31320558, PMID 23910378, PMID 30842662, PMID 19416887, PMID 20628368, PMID 21074459, PMID 23027953, PMID 23707065, PMID 23258412, PMID 25299331, PMID 25344812, PMID 26405230, PMID 28331227, PMID 29038422, PMID 30045990, PMID 30842653, PMID 29251827, PMID 32690950, PMID 32929276, PMID 22579474, PMID 22705373, PMID 22728658, PMID 22728660, PMID 22728659, PMID 23747010, PMID 25199835, PMID 26150511, PMID 27302953, PMID 30842659, PMID 30655953, PMID 25401470, PMID 25029335, PMID 29694889